Organism: Homo sapiens

Regulation collected from pathway and interaction resources:
- ATM (Serine-protein kinase ATM) acts on [this gene product] [SPIKE; PMID 17525332]
- AR (Androgen receptor) regulates transcription of [this gene product] [HTRIdb; PMID 20610535]
- STAT6 (Signal transducer and activator of transcription 6) regulates transcription of [this gene product] [PAZAR; PMID 21828071]
- Binding partners, no direction known: MCM3AP [HPRD, SPIKE; PMID 16169070]; [this gene product] [HINT, HuRI; PMID 17052728, 18462755, 21768126, 29343827, 38635563]

Intercellular roles and location: intracellular

Target: NUDT5
Identifier: Q9UKK9
Protein name: ADP-sugar pyrophosphatase